Pathway figure: FOXA2 in hepatic glucose homeostasis
Paper: FOXA2 in cancer: from fundamental biology to clinical translation. Yongran Xia, et al. Front Oncol. 2026 May 28;16(NA). PMC13253384, F3
Automatic matches of the figure's words to Homo sapiens gene names (unchecked): ACE2, FAM3A, FOXA2, INS

Caption: FOXA2 in hepatic glucose homeostasis. FOXA2 integrates insulin signaling and metabolic pathways to suppress gluconeogenesis (via PEPCK and G6Pase) and promote glycolysis (via GLUT2), thereby maintaining balanced hepatic glucose output
